# SCF-MET30 E3 ubiquitin ligase complex
Organism: Saccharomyces cerevisiae S288C
Complex Portal accession: CPX-3249
Assembly: Heteropentamer

SCF-Met30 is a member of the SCF (Skp1-Cullin-F-box) E3 ubiquitin ligase family, in which the F-box protein, MET30, forms the substrate recognition subunit. The complex is required for the ubiquitylation of the transcription factor MET4 (P32389), resulting in its deactivation, and destabilization of the cell cycle inhibitor MET32 (Q12041), thus enabling cell cycle progression. MET4 is the master regulator of genes governing the synthesis of sulfur-containing amino acids, therefore SCF-MET30 coordinates cell cycle progression with biosynthetic pathways of sulfur-containing metabolites, such as methionine, cysteine, and S-adenosylmethionine. The complex may form a homodimer.

Gene Ontology: SCF ubiquitin ligase complex (GO:0019005); ubiquitin-dependent protein catabolic process (GO:0006511); regulation of mitotic cell cycle (GO:0007346); ubiquitin protein ligase activity (GO:0061630)

Components:
- CDC34 (Ubiquitin-conjugating enzyme E2-34 kDa, UniProt P14682), 1 copy
- MET30 (F-box protein MET30, UniProt P39014), 1 copy
- SKP1 (Suppressor of kinetochore protein 1, UniProt P52286), 1 copy
- HRT1 (RING-box protein HRT1, UniProt Q08273), 1 copy
- CDC53 (Cell division control protein 53, UniProt Q12018), 1 copy

EC: 6.3.2.19
Evidence: biological system reconstruction evidence based on inference from background scientific knowledge used in manual assertion (ECO:0005547)
References: PMID 15571813, PMID 15688063, PMID 9499404, PMID 16895602